C4a-C5a:*-C6a:C8y+O4a-C8y+O5a
KEGG reaction class RC00595 (atom-type changes at the reaction centre, the different atoms and the matched atoms)

Substrate-product pairs
- Benzaldehyde / alpha-Oxo-benzeneacetic acid
- 4-Hydroxybenzaldehyde / 4-Hydroxyphenylglyoxylate

Reactions
- alpha-Oxo-benzeneacetic acid <=> Benzaldehyde + CO2 (R01764)
- 4-Hydroxyphenylglyoxylate <=> 4-Hydroxybenzaldehyde + CO2 (R02672)

Pathways
- Aminobenzoate degradation (rn00627)
- Microbial metabolism in diverse environments (rn01120)

Orthologs
- benzoylformate decarboxylase [EC:4.1.1.7] (K01576)
